pathway: Glycerophospholipid metabolism

ModelSEED model template for core metabolism, version 6. Each reaction is followed by the functional roles that bring it into a model.

NAD + Glycerol-3-phosphate <=> NADH + H+ + Glycerone-phosphate (rxn00611; conditional)
  requires: Glycerol-3-phosphate dehydrogenase [NAD(P)+] (EC 1.1.1.94) OR glycerol-3-phosphate dehydrogenase (NAD+) (EC 1.1.1.8)
FAD + H+ + Glycerol-3-phosphate <=> Glycerone-phosphate + FADH2 (rxn00616; conditional)
  requires: Anaerobic glycerol-3-phosphate dehydrogenase subunit B (EC 1.1.5.3) OR Aerobic glycerol-3-phosphate dehydrogenase (EC 1.1.5.3) OR Anaerobic glycerol-3-phosphate dehydrogenase subunit A (EC 1.1.5.3)
NADP + Glycerol-3-phosphate <=> NADPH + H+ + Glycerone-phosphate (rxn00612; conditional)
  requires: Glycerol-3-phosphate dehydrogenase [NAD(P)+] (EC 1.1.1.94)